Curated chemical-gene interactions, Comparative Toxicogenomics Database
Organism: Rattus

Effects on cell and tissue processes:
- the compound inhibits the reaction [[Sorafenib results in increased positive regulation of mitochondrial calcium ion concentration] which results in increased abundance of Calcium], in Myocytes, Cardiac (PMID 36209947)
- the compound inhibits the reaction [Sorafenib results in increased positive regulation of reactive oxygen species biosynthetic process], in Myocytes, Cardiac (PMID 36209947)

Compound: 3-(2,4-dichloro-5-methoxyphenyl)-2-sulfanyl-4(3H)-quinazolinone (MeSH C549041)
